# Rentosertib (USAN)
KEGG drug D13106

Properties:
* Formula: C27H30FN7O
* Exact mass: 487.2496
* Mol weight: 487.57

Efficacy:
* Antifibrotic, TNIK inhibitor

Targets:
* TNIK

Classification:
* Target-based classification of drugs > Protein kinases > Serine/threonine kinases > STE group > TNIK

Comment:
* Treatment of idiopathic pulmonary fibrosis
* Chemical structure group: DG03341

Cross-references:
* CAS: 2828567-39-9
* PubChem: 508750776
